Pathway figure: Possible regulatory association of miRNA let-7-related gene networks
Paper: Single nucleotide polymorphisms of let-7-related genes increase susceptibility to breast cancer. Yueyao Du, et al. Am J Transl Res. 2019;11(3):1748-1759. PMC6456510, Figure 5
Automatic matches of the figure's words to Homo sapiens gene names (unchecked): ADRB2, HIF1AN, CLDN12

Caption: Possible regulatory association of miRNA let-7-related gene networks. Genetic variants of miRNA let-7-related genes such as ADRB2 and HIF1AN affect the susceptibility to breast cancer. For breast cancer patients, rs1042713 ADRB2 and rs1017105 CLDN12 are the independent predictors of DFS in a time-dependent model. The genotype of CLDN12 rs1017105 is associated with ER- and PR-status in breast cancer patients. Strong β2 AR expression might indicate an active ER signaling pathway.
